TNKS2: pathway-derived functional interactions
Reactome functional interaction network. Organism: Homo sapiens.

- TNKS2 acts on [catalysis, shared input] RPS27A, UBA52, UBB, UBC.
- TNKS2 acts on [catalysis] PTEN.
- TNKS2 is acted on by [catalysis] ADRM1, PSMA1, PSMA2, PSMA3, PSMA4, PSMA5, PSMA6, PSMA7, PSMB1, PSMB2, PSMB3, PSMB4, PSMB5, PSMB6, PSMB7, PSMC1, PSMC2, PSMC3, PSMC4, PSMC5, PSMC6, PSMD1, PSMD11, PSMD12, PSMD13, PSMD14, PSMD2, PSMD3, PSMD6, PSMD7, PSMD8, SEM1, USP34.
- TNKS2 is functionally linked, without direction, to [same complex, shared input] AXIN1, AXIN2, RNF146.